3,5,6-trichloro-2-pyridinol
Homo sapiens, Comparative Toxicogenomics Database, MeSH C012587

3,5,6-trichloro-2-pyridinol results in decreased activity of protein:
- ACHE, BCHE (PMID 21224175)

3,5,6-trichloro-2-pyridinol binds to protein:
- AR (PMID 34352351)

Interactions in context:
- CYP2C19 protein results in increased chemical synthesis of 3,5,6-trichloro-2-pyridinol (PMID 22281205)
- CYP3A4 results in increased chemical synthesis of 3,5,6-trichloro-2-pyridinol (PMID 20709133)

Effects on cell and tissue processes:
- 3,5,6-trichloro-2-pyridinol results in decreased developmental growth, in Musculoskeletal System (PMID 31708466)
- 3,5,6-trichloro-2-pyridinol results in decreased flagellated sperm motility, in Spermatozoa (PMID 15579410)
- [Pesticides results in increased abundance of 3,5,6-trichloro-2-pyridinol metabolite] which results in decreased social behavior (PMID 35292247)
- 3,5,6-trichloro-2-pyridinol results in decreased spermatogenesis, in Spermatozoa (PMID 15579410)
- [Pesticides results in increased xenobiotic metabolic process] which results in increased abundance of 3,5,6-trichloro-2-pyridinol, in Urine (PMID 29359425)
